Automatic matches of the figure's words to Homo sapiens gene names (unchecked): C9, CFI, CD46, C8A, VWF, PRKCSH, KRT8, CTSB, CYLD, DDOST, HRG, ABHD2, PAK2, SERPINE2, ITPR3, CAPZA2, PSMB9, GCLM, WNT4, GSTM5, CFLAR, MGLL, EPHX2, NMI, HMGCS2, ACADL, PRG4, LIPE, CXCL12, CEBPG, SLC27A2, ACSL3, GHR, SLC27A6, TNFSF10, FABP7, EHHADH, ENPP2, DBI, IFNGR2, PRKAA1, IL3RA, HAMP, AQP9, IK, FGG, LXN, CD163, VAV2, IGKC, MLYCD, ADIPOR2, SERPINF2, MARCO, A2M, ACSF2, ACSM3, ACSS2, ELOVL2, LBP, SCP2, NEDD4, PKLR, PTS, SOAT2, MTTP, FDPS, APOE, ABCC2, ID2, FAIM, CSTB, MSRA, CS, MGST2, CCS, PDXK, LGMN, ASNS, PDIA6, GGCT, GOSR2, KDELR3, BCL2

Caption: A visualization of hepatic enriched pathway terms and biological processes computed with the ClueGo and the GeneXplain software of high dose treated animals. (Panel A) Network constructed by the plug-in ClueGO of the Cytoscape software. (Panel B) Network constructed manually using the GeneXplain platform. The enriched biological processes and pathways annotated with the GeneXplain platform and visualized with the Cytoscape software version 3.4. The red and green color nodes illustrate up- and down- regulated genes, respectively.
Paper: The pathogenesis of diclofenac induced immunoallergic hepatitis in a canine model of liver injury. Saravanakumar Selvaraj, et al. Oncotarget. 2017 Dec 8;8(64):107763-107824. PMC5746105, F16
Pathway figure: Pathogenesis of diclofenac induced immunoallergic hepatitis in a canine model of liver injury
